Role of the nNOS/peroxynitrite/AMPK vicious cycle in stroke.Stroke causes necrotic neuronal cell death in the core area immediately after the injury
Inhibition of the AMPK/nNOS pathway for neuroprotection in stroke. Mushfiquddin Khan, et al. Neural Regen Res. 2016 Mar;11(3):398-399. PMC4828993, F2

Role of the nNOS/peroxynitrite/AMPK vicious cycle in stroke.Stroke causes necrotic neuronal cell death in the core area immediately after the injury. Necrotic neuronal death is fast and irreversible. However, secondary injury in larger penumbra area due to nitroxidative stress and inflammation is reversible and may be blocked by targeting the nNOS/peroxynitrite/AMPK vicious cycle. The injurious cycle is activated by aberrant activity of nNOS due to increased neuronal ONOO– formation. Peroxynitrite activates LKB1, a kinase which activates AMPK via phosphorylation. AMPK maintains the nNOS in aberrant activity state by phosphorylating nNOS and/or endothelial nitric oxide synthase (eNOS), leading to sustained production of O2–/ONOO– and thus maintaining the nNOS/peroxynitrite/AMPK vicious cycle. GSNO invokes neuroprotection and aids functional recovery by inhibiting aberrant activities of nNOS and AMPK and thus reducing the activities of the nNOS/peroxynitrite/AMPK vicious cycle. AMPK: Adenosine monophosphate activated protein kinase; ATP: adenosine triphosphate; BBB: blood-brain barrier; BH4: tetrahydrobiopterin; GSNO: S-nitrosoglutathine; L-Arg: L-arginine; LKB1: an upstream kinase to AMPK; NADPH: nicotinamide adenine dinucleotide phosphate; NMDAR: N-methyl-D-aspartate receptor; nNOS: neuronal nitric oxide synthase; ONOO–: peroxynitrite; PKA: protein kinase A; PKC: protein kinase C.
